Transport, extracellular in an organism that the file does not name
Subsystem of OptFlux repository model iCyc792, a genome-scale metabolic model of an organism that the file does not name. It holds 2 reactions and 3 genes.
The model file names no subsystems; reactions are grouped by the subsystem or pathway that their identifiers have in BiGG, VMH, KEGG or MetaCyc, so a group may be only a fragment of its pathway.

reaction | equation | compartment | EC | gene rule | PMID
ammonium transport via diffusion | NH3 [periplasm] ⇌ NH3 [cytosol] | several | - | PCC7424_0499 or PCC7424_2303 | -
nitrite transport via proton symport | H+ [periplasm] + Nitrite [periplasm] ⇌ H+ [cytosol] + Nitrite [cytosol] | several | - | PCC7424_3528 | -